Pathway figure: HER2 signaling pathway
Paper: Breast cancer development and progression: Risk factors, cancer stem cells, signaling pathways, genomics, and molecular pathogenesis. Yixiao Feng, et al. Genes Dis. 2018 Jun;5(2):77-106. PMC6147049, F4
Text mining of the figure suggests these Homo sapiens genes: GRB2, MTOR, MDM2

Caption: HER2 signaling pathway. HER2 as well as the other members of the EGFR family are receptor tyrosine kinases which are located on the cell membrane and responds to a wide variety of ligands. Phosphorylation of the tyrosine kinase domain in the cytoplasm initiates downstream oncogenic signaling pathways such as PI3K/AKT pathway and Ras/MAPK pathway.
